Organism: Homo sapiens
Source: UniProt tissue, tissue

Members (4):
CCDC62, GPNMB, IGF2BP1, MTDH

Category: Various cancers